MNXR193389: 3-hydroxy-2-methylbutyryl-CoA dehydrogenase

Reaction: NADH (MNXM10) + a 2-methyl-3-oxoacyl-CoA (MNXM1133828) = a (3S)-3-hydroxy-2-methylacyl-CoA (MNXM1133886) + NAD(+) (MNXM8)
Not balanced or not checked.
EC numbers: 1.1.1.178 (3-hydroxy-2-methylbutyryl-CoA dehydrogenase)

The same reaction in each source database:
- MetaCyc RXN-21756: a (3S)-3-hydroxy-2-methylacyl-CoA + NAD+ => a 2-methyl-3-oxoacyl-CoA + NADH + H+
